pathway: Benzoxazinoid biosynthesis

ModelSEED model template for mycobacteria. Each reaction is followed by the functional roles that bring it into a model.

NADPH + O2 + H+ + indol <=> H2O + NADP + Indolin-2-one (rxn05113; gapfilling)
NADPH + O2 + H+ + Indolin-2-one <=> H2O + NADP + Dioxindole (rxn05130; gapfilling)
NADPH + O2 + H+ + Dioxindole <=> H2O + NADP + HBOA (rxn05131; gapfilling)
NADPH + O2 + H+ + HBOA <=> H2O + NADP + DIBOA (rxn05132; gapfilling)
UDP-glucose + DIBOA <=> UDP + H+ + DIBOA-glucoside (rxn05135; conditional)
O2 + 2-Oxoglutarate + DIBOA-glucoside <=> CO2 + Succinate + TRIBOA-glucoside (rxn14081; conditional)
S-Adenosyl-L-methionine + TRIBOA-glucoside <=> S-Adenosyl-homocysteine + H+ + (2R)-2-beta-D-Glucopyranosyloxy-4-hydroxy-7-methoxy-(2H)-1,4-benzoxazin-3(4H)-one (rxn15883; gapfilling)